INTS11: pathway-derived functional interactions
Reactome functional interaction network. Organism: Homo sapiens.

- INTS11 is acted on by [activation] PCF11, SSU72, SUPT4H1, SUPT5H.
- INTS11 is acted on by [catalysis, same complex, shared input] CCNK, CCNT1, CCNT2, CDK7, CDK9, GTF2A1, GTF2A2, GTF2B, GTF2E1, GTF2E2, GTF2F1, GTF2F2, POLR2A, POLR2B, POLR2C, POLR2D, POLR2E, POLR2F, POLR2G, POLR2H, POLR2I, POLR2J, POLR2K, POLR2L, POU2F1, POU2F2, RPAP2, RPRD1A, RPRD1B, RPRD2, SNAPC1, SNAPC2, SNAPC3, SNAPC4, SNAPC5, SP1, TAF11, TAF13, TAF5, TAF6, TAF8, TAF9, TBP, ZNF143.
- INTS11 is functionally linked, without direction, to [same complex, shared input] ELL, ELL2, ELL3, ICE1, ICE2, NCBP1, NCBP2, PHAX, SRRT, ZC3H8.
- INTS11 is functionally linked, without direction, to [same complex] INTS1, INTS10, INTS12, INTS13, INTS14, INTS2, INTS3, INTS4, INTS5, INTS6, INTS7, INTS8, INTS9, NABP1, NABP2.